Organism: Homo sapiens

Ligands in cell-cell communication lists:
- Glycerol: listed by MetaLinksDB; metabolite binding; score 828; score 827
- Polyethylene glycol: listed by MetaLinksDB; metabolite binding; score 800

Receptor: NR5A2
Protein name: Nuclear receptor subfamily 5 group A member 2